# thermomycolin
EC 3.4.21.65
Class: Hydrolases > Acting on peptide bonds (peptidases) > Serine endopeptidases
Also called: thermomycolase

Reaction
* Rather nonspecific hydrolysis of proteins. Preferential cleavage: Ala!, Tyr!, Phe! in small molecule substrates

Comment
* A peptidase of family S8 (subtilisin family) from the thermophilic fungus Malbranchea pulchella var. sulfurea containing Cys, but not inhibited by p-mercuribenzoate. Very thermostable. Formerly included in EC 3.4.21.14

History
* EC 3.4.21.65 created 1992 (EC 3.4.21.14 created 1961 as EC 3.4.4.16, transferred 1972 to EC 3.4.21.14, modified 1986, part incorporated 1992)

References
* Gaucher GM and Stevenson KJ. Thermomycolin. Methods Enzymol 45:415-33 (1976) PMID:1012007
